Curated chemical-gene interactions, Comparative Toxicogenomics Database
Organism: Homo sapiens

The compound results in decreased activity of protein:
- KCNH2 (PMID 28551711)

Interactions in context:
- the compound affects the reaction [F2 protein results in increased secretion of Adenosine Triphosphate] (PMID 2030746)
- the compound inhibits the reaction [2,6-di-tert-butyl-4-(3-hydroxy-2,2-dimethylpropyl)phenol promotes the reaction [gamma-Aminobutyric Acid binds to and results in increased activity of [GABBR1 protein binds to GABBR2 protein]]] (PMID 15627515)

Compound: Fendiline (MeSH D005275)
